# The Porin-Cytochrome c (Cyc2) Family (TC 5.B.9)

Transporter Classification Database family. Class 5: Transmembrane Electron Carriers; subclass 5.B: Transmembrane 1-electron transfer carriers. 8 transport systems.

5.B.9.1.1  Outer transmembrane porin/cytochrome c protein of 488 aas with an N-terminal transmembrane α-helical signal peptide and 18 putative β-strands (White et al. 2016). The structure consists of three main parts: extracellular loops exposed to low-pH conditions, a transmembrane beta barrel, TMBB, and an N-terminal cytochrome-like region within the periplasmic space. The Cyc2 model was further refined by identifying likely iron and heme docking sites (Jiang et al. 2021).
  Example: Cyc2 of Acidithiobacillus ferrooxidans
  Substrates: electron
  Protein: O33823 - Cytochrome c - Acidithiobacillus ferrooxidans - 1 TMS

5.B.9.1.2  Cytochrome572 of 570 aas with 1 N-terminal α-TMSs and up to 18 transmembrane β-strands.
  Example: Cyt572 of Leptospirillum sp. Group II 'C75'
  Substrates: electron
  Protein: U4QTB2 - Cytochrome 572 - Leptospirillum sp. Group II 'C75' - 3 TMS

5.B.9.1.3  Putative cytochrome c1 protein of 483 aas with 1 N-terminal TMS.
  Example: Cyt c1 of Mariprofundus ferrooxydans
  Substrates: electron
  Protein: Q0F1M8 - Probable cytochrome c1 protein - Mariprofundus ferrooxydans PV-1 - 1 TMS

5.B.9.1.4  Uncharacterized protein of 445 aas and 1 N-terminal TMS
  Example: UP of Sideroxydans lithotrophicus
  Protein: D5CLB9 - Uncharacterized protein - Sideroxydans lithotrophicus (strain ES-1)

5.B.9.1.5  Cytochrome c, one heme binding site; 443 aas and 1 N-terminal TMS followed by 16 predicted transmembrane β-strands.
  Example: Cyt c of Geobacter bemidjiensis
  Substrates: electron
  Protein: B5EAK9 - Cytochrome c, 1 heme-binding site - Geobacter bemidjiensis (strain Bem / ATCC BAA-1014 / DSM 16622) - 1 TMS

5.B.9.1.6  Uncharacterized protein of 481 aas, an 1 N-terminal α-TMS, and 20 predicted transmembrane β-strands.
  Example: UP of Nitrospira defluvii
  Protein: D8PBH7 - Uncharacterized protein - Nitrospira defluvii - 1 TMS

5.B.9.1.7  Uncharacterized protein of 423 aas with 1 N-terminal α-TMS and 18 putative transmembrane β-strands.
  Example: UP of Persephonella marina
  Protein: C0QPI2 - Uncharacterized protein - Persephonella marina (strain DSM 14350 / EX-H1) - 1 TMS

5.B.9.1.8  Uncharacterized protein of 410 aas with 1 N-terminal TMS and 18 putative transmembrane β-strands.
  Example: UP of Chlorobium ferrooxidans
  Protein: Q0YNZ7 - Uncharacterized protein - Chlorobium ferrooxidans DSM 13031